Biotin biosynthesis in Mycolicibacterium paratuberculosis (strain ATCC BAA-968 / K-10) (Mycobacterium paratuberculosis)

Class: Cofactor biosynthesis

Member: 8-amino-7-oxononanoate synthase, gene MAP_1275, UniProt Q740R7, EC 2.3.1.47
  6-carboxyhexanoyl-[ACP] + L-alanine + H(+) = (8S)-8-amino-7-oxononanoate + holo-[ACP] + CO2 [RHEA:42288]
  Cofactors: pyridoxal 5'-phosphate

Sub-pathway: biotin from 7,8-diaminononanoate
Step 2 of 2: Biotin synthase, gene bioB (MAP_1283), UniProt Q740Q9, EC 2.8.1.6
  (4R,5S)-dethiobiotin + (sulfur carrier)-SH + 2 reduced [2Fe-2S]-[ferredoxin] + 2 S-adenosyl-L-methionine = (sulfur carrier)-H + biotin + 2 5'-deoxyadenosine + 2 L-methionine + 2 oxidized [2Fe-2S]-[ferredoxin] [RHEA:22060]
  Cofactors: [4Fe-4S] cluster, [2Fe-2S] cluster
  Function: Catalyzes the conversion of dethiobiotin (DTB) to biotin by the insertion of a sulfur atom into dethiobiotin via a radical-based mechanism.
  Evidence for the pathway: by sequence model
